Regulon: HexR1 regulon
Species: Pseudomonas entomophila L48
Database: RegPrecise 3
Biological process: Central carbohydrate metabolism
Effector: 2-keto-3-deoxy-6-phosphogluconate
Regulator family: RpiR
Regulator locus tag: PSEEN5499
Regulog: HexR1 - Pseudomonadaceae
Regulator type: Transcription factor
Regulation mode: repressor (activator)
Size: 4 genes in 3 operons
Method: comparative genomics reconstruction; positions are relative to the first gene's start codon

Regulated operons:
Operon aceE-aceF
  Sites: GTGTAGTTTTACTACTA at -177 (score 5.6); TTGTAGTAAAACTACAC at -125 (score 6.2)
  aceE (PSEEN5145): Pyruvate dehydrogenase E1 component (EC 1.2.4.1)
  aceF (PSEEN5146): Dihydrolipoamide acetyltransferase component of pyruvate dehydrogenase complex (EC 2.3.1.12)
Operon hexR1
  Site: ATGTAGTATAACTACAA at -60 (score 6.3)
  hexR1 (PSEEN5499): Central carbohydrate metabolism transcription regulator HexR, RpiR family
Operon zwf
  Site: TTGTAGTTATACTACAT at -45 (score 6.3)
  zwf (PSEEN5500): Glucose-6-phosphate 1-dehydrogenase (EC 1.1.1.49)
